sodium-type polar flagellar protein MotX
KEGG ortholog K21217
Symbol: motX

## Pathways
* Flagellar assembly (map02040)

## Functional classification
* KEGG Orthology (KO) > Brite Hierarchies > Protein families: signaling and cellular processes > Transporters
* KEGG Orthology (KO) > Brite Hierarchies > Protein families: signaling and cellular processes > Bacterial motility proteins
* Transporters > Other transporters > Pores ion channels
* Bacterial motility proteins > Flagellar system > Flagellar assembly proteins > H and T rings

## Cross-references
* COG: COG0790
* TC: 1.A.30.1

## References
* McCarter LL. MotX, the channel component of the sodium-type flagellar motor. J Bacteriol 176:5988-98 (1994) PMID:7928960
